Causal activity model. Organism: Danio rerio.

1. activity of mrps2 [PMID 40360742]
   is causally upstream of or within regulation of cytochrome-c oxidase activity [PMID 40360742]

Gene products: mrps2

Model: Regulation of cytochrome-c oxidase activity enabled by mrps2 Drer